Reaction: S-adenosyl-L-homocysteine (MNXM1102167) + 5'-deoxyadenosine (MNXM1103313) + [Ribosomal protein uS12]-3-methylthioaspartate (MNXM147896) + L-methionine (MNXM738804) + Acceptor (MNXM8975) = Reduced acceptor (MNXM1102419) + 2 S-adenosyl-L-methionine (MNXM1363767) + [Ribosomal protein uS12]-L-aspartate (MNXM147898) + Sulfur donor (MNXM4111)
Not balanced or not checked.

The same reaction in each source database:
- KEGG: [Ribosomal protein uS12]-L-aspartate + Sulfur donor + 2 S-Adenosyl-L-methionine + Reduced acceptor <=> [Ribosomal protein uS12]-3-methylthioaspartate + S-Adenosyl-L-homocysteine + L-Methionine + 5'-Deoxyadenosine + Acceptor

Names: [ribosomal protein uS12]-L-aspartate:sulfur-donor,S-adenosyl-L-methionine C3-methylthiotransferase; [ribosomal protein uS12] (aspartate(89)-C(3))-methylthiotransferase
EC numbers: 2.8.4.4 ([ribosomal protein uS12] (aspartate(89)-C(3))-methylthiotransferase)
Source identifiers: KEGG R10652
MetaNetX MNXR113973
